RPL11A (SGD:S000006306)
GO-CAM causal activity model. Organism: Saccharomyces cerevisiae S288C.

Annotated activities:
- RPL11A acts in cytoplasmic translation [PMID 11983894]
- RPL11A acts in ribosomal large subunit assembly [PMID 2277060]
- RPL11A has structural constituent of ribosome [PMID 11983894]
Other statements:
- RPL11A (part of cytosolic large ribosomal subunit) [PMID 11983894]